# hsa-miR-371;hsa-miR-371-3p
Organism: Homo sapiens
Identifier: MIMAT0000723

Regulation collected from pathway and interaction resources:
- CTNNB1 (Catenin beta-1) induces transcription of hsa-miR-371;hsa-miR-371-3p [TransmiR; PMID 22020335]
- LEF1 (Lymphoid enhancer-binding factor 1) induces transcription of hsa-miR-371;hsa-miR-371-3p [TransmiR; PMID 22020335]
- MYC (Myc proto-oncogene protein) induces transcription of hsa-miR-371;hsa-miR-371-3p [TransmiR; PMID 21059911]
- SOX17 (Transcription factor SOX-17) induces transcription of hsa-miR-371;hsa-miR-371-3p [TransmiR; PMID 25868860]
- TWIST1 (Twist-related protein 1) induces transcription of hsa-miR-371;hsa-miR-371-3p [TransmiR; PMID 26196741]